Pathway: dTMP biosynthesis via salvage pathway
Organism: Salmonella schwarzengrund (strain CVM19633)

Class: Pyrimidine metabolism

Sub-pathway: dTMP from thymine
Step 1 of 2: Thymidine phosphorylase, gene deoA (SeSA_A4822), UniProt B4TU42, EC 2.4.2.4
  thymidine + phosphate = 2-deoxy-alpha-D-ribose 1-phosphate + thymine [RHEA:16037]
  Function: The enzymes which catalyze the reversible phosphorolysis of pyrimidine nucleosides are involved in the degradation of these compounds and in their utilization as carbon and energy sources, or in the rescue of pyrimidine bases for nucleotide synthesis.
  Evidence for the pathway: by sequence model
